pobilukast
Rattus norvegicus, Comparative Toxicogenomics Database, MeSH C052393

Pobilukast results in decreased activity of protein:
- Mgst1 (PMID 9890956)
